# CX3CR1-GNAI-AC-PKA signaling pathway
KEGG network element N00403, Homo sapiens
Type: Reference

## Definition
CX3CL1 -> CX3CR1 -> GNAI -| ADCY -> cAMP -> PKA

## Steps
Step 1: CX3CL1 activates CX3CR1.
Step 2: CX3CR1 activates GNAI (GNAI1, GNAI2, GNAI3).
Step 3: GNAI inhibits ADCY (ADCY1, ADCY2, ADCY3, ADCY4, ADCY5, ADCY6, ADCY7, ADCY8, ADCY9).
Step 4: ADCY leads to cAMP (3', 5'-Cyclic AMP).
Step 5: cAMP activates PKA (PRKACA+PRKACB+PRKACG).

## Metabolites
* 3',5'-Cyclic AMP (C00575)

## Genes
* CX3CL1; C-X3-C motif chemokine ligand 1 (GeneID 6376)
* CX3CR1; C-X3-C motif chemokine receptor 1 (GeneID 1524)
* GNAI1; G protein subunit alpha i1 (GeneID 2770)
* GNAI2; G protein subunit alpha i2 (GeneID 2771)
* GNAI3; G protein subunit alpha i3 (GeneID 2773)
* ADCY1; adenylate cyclase 1 (GeneID 107)
* ADCY2; adenylate cyclase 2 (GeneID 108)
* ADCY3; adenylate cyclase 3 (GeneID 109)
* ADCY4; adenylate cyclase 4 (GeneID 196883)
* ADCY5; adenylate cyclase 5 (GeneID 111)
* ADCY6; adenylate cyclase 6 (GeneID 112)
* ADCY7; adenylate cyclase 7 (GeneID 113)
* ADCY8; adenylate cyclase 8 (GeneID 114)
* ADCY9; adenylate cyclase 9 (GeneID 115)
* PRKACA; protein kinase cAMP-activated catalytic subunit alpha (GeneID 5566)
* PRKACB; protein kinase cAMP-activated catalytic subunit beta (GeneID 5567)
* PRKACG; protein kinase cAMP-activated catalytic subunit gamma (GeneID 5568)

## Network maps
* Human cytomegalovirus (HCMV) (nt06167)

## Pathways
* Chemokine signaling pathway (hsa04062)

## References
* Lee M et al. Tissue-specific Role of CX3CR1 Expressing Immune Cells and Their Relationships with Human Disease. Immune Netw 18:e5 (2018) doi:10.4110/in.2018.18.e5
* Oh DY and Olefsky JM. G protein-coupled receptors as targets for anti-diabetic therapeutics. Nat Rev Drug Discov 15:161-72 (2016) doi:10.1038/nrd.2015.4
